# RGS9
Organism: Homo sapiens
Identifier: O75916
Protein name: Regulator of G protein signaling 9

Regulation collected from pathway and interaction resources:
GUCY2D (Retinal guanylyl cyclase 1) acts on RGS9 [HPRD, PhosphoPoint; PMID 11485301]
FOXP3 (Forkhead box protein P3) regulates transcription of RGS9 [HTRIdb; PMID 20554955]
Binding partners, no direction known: GNB5 [HPRD, SPIKE, Wang; PMID 12119397, 10051575]; RGS9BP [HPRD, Wang; PMID 12119397]

Intercellular roles and location: intracellular, receptor